Pathway figure: HO-1 dependent pathway activated in neurons and in the different glial cells
Paper: Heme Oxygenase 1 in the Nervous System: Does It Favor Neuronal Cell Survival or Induce Neurodegeneration?. Mariapaola Nitti, et al. Int J Mol Sci. 2018 Aug;19(8):2260. PMC6121636, F1
Candidate Homo sapiens genes, from OCR of the figure and alias matching: GDNF, BDNF, BACH1
Candidate Mus musculus genes, from OCR of the figure and alias matching: Pd, Ad, Gdnf, Bdnf, Bach1

Caption: Schematic representation of HO-1 dependent pathway activated in neurons and in the different glial cells. The opposite outcomes (neuronal survival/neurodegeneration) are highlighted and related to the intensity of HO-1 activation and to the amount of free iron and CO generated in neurons and glial cells. The blue arrows indicate the involvement of HO-1 and its metabolic products in neuronal survival; red arrows indicate the involvement of HO-1 and its metabolic products in neurodegeneration; dashed arrow indicates the involvement of miRs in regulating HO-1 expression acting on different molecular targets.
